MET is required for the recruitment of anti-tumoural neutrophils
MET is required for the recruitment of anti-tumoural neutrophils. Veronica Finisguerra, et al. Nature. 2015 Jun 18;522(7556):349-353. PMC4594765, F1

During cancer or infections, the release of cytokines such as IL-1 at the inflammatory site will promote the expression of TNF-α on the endothelium and the surrounding tissue. When circulating neutrophils will encounter the activated endothelium, TNF-α will unleash NF-κB through the binding to TNFR1, which in turn will induce MET expression on neutrophil surface. HGF, also released and proteolytically activated at the site of inflammation, will bind to MET and stimulate the firm adhesion of neutrophils to the endothelium, likely via integrin engagement, and thus neutrophil diapedesis. Once extravasated, HGF/MET pathway will still function on neutrophils by reinforcing their cytotoxic response through the induction of iNOS and NO production, ultimately favouring a bactericidal and tumouricidal neutrophil phenotype.

Text mining of the figure suggests these Homo sapiens genes: ICAM1, ICAM5, HGF, IL1A, MET, ICAM4, NFKB1, TNF, ICAM3, ICAM2, IL1B
